Possible Homo sapiens genes, matched automatically to the figure's text: ATR, ANTXR1, MMAB, SERPINA2, CHEK1, PRKDC, ATM

Caption: Targeting DNA damage response (DDR) pathways in cancer stem cells (CSCs). ATR inhibitors (ATRi) disrupt ATR–CHK1 signaling, exploiting replication stress dependence in CSCs. ATM inhibitors (ATMi) block ATM-mediated homologous recombination (HR) repair of DNA double-strand breaks. DNA-PKcs inhibitors impair the non-homologous end-joining (NHEJ) pathway by targeting DNA-dependent protein kinase catalytic subunit (DNA-PKcs). Together, these inhibitors exploit replication stress and DDR defects, offering synthetic lethality and enhanced sensitivity to chemo- and radiotherapy (Images were drawn by AI and further edited with adobe illustrator)
Paper: Synthetic lethality and DNA damage response targeting in cancer stem cells: a comprehensive review. Usamah Sayed, et al. Discov Oncol. 2026 Dec;17(NA). PMC13004795, F3
Pathway figure: Targeting DNA damage response (DDR) pathways in cancer stem cells (CSCs)
